TSPAN5: pathway-derived functional interactions
Reactome functional interaction network. Organism: Homo sapiens.

- TSPAN5 acts on [catalysis] APP.
- TSPAN5 is functionally linked, without direction, to [same complex, shared input] ADAM10.